MNXR179549: RXN0-306

Reaction: arsenate (MNXM1137656) + 2 glutathione (MNXM490899) = glutathione disulfide (MNXM1371191) + arsenite (MNXM739272)
Not balanced or not checked.

The same reaction in each source database:
- ModelSEED rxn30980 (RXN0-306; reac_1149): 2 GSH + Arsenate = Oxidized glutathione + Arsenite
